molybdopterin biosynthesis

Organism: Escherichia coli K-12 MG1655
Source: EcoCyc 27.1

Reaction steps:
1. S-adenosyl-L-methionine + GTP + a reduced electron acceptor => (8S)-3',8-cyclo-7,8-dihydroguanosine 5'-triphosphate + L-methionine + 5'-deoxyadenosine + an oxidized electron acceptor + H+ (EC 4.1.99.22; RXN-8340)
   enzyme: GTP 3',8'-cyclase, encoded by moaA (b0781); evidence: experimental, PMID 14761975
2. (8S)-3',8-cyclo-7,8-dihydroguanosine 5'-triphosphate => cyclic pyranopterin phosphate + diphosphate (EC 4.6.1.17; RXN-17809)
   enzyme: cyclic pyranopterin monophosphate synthase, encoded by moaC (b0783); Km (8S)-3',8-cyclo-7,8-dihydroguanosine 5'-triphosphate 25 µM; kcat (8S)-3',8-cyclo-7,8-dihydroguanosine 5'-triphosphate 0.00933333 /s; evidence: experimental, PMID 25941396, 26575208
3. L-cysteine + a [molybdopterin synthase sulfurtransferase]-L-cysteine => L-alanine + a [molybdopterin synthase sulfurtransferase]-S-sulfanyl-L-cysteine (EC 2.8.1.7; RXN-22698)
   no enzyme is linked to this step in the database
4. a small subunit of molybdopterin synthase + ATP + H+ => a carboxy-adenylated small subunit of molybdopterin synthase + diphosphate (EC 2.7.7.80; RXN-11361)
   enzyme: molybdopterin-synthase adenylyltransferase, encoded by moeB (b0826); evidence: experimental, PMID 17223713, 11463785
5. a carboxy-adenylated small subunit of molybdopterin synthase + a [molybdopterin synthase sulfurtransferase]-S-sulfanyl-L-cysteine + a reduced electron acceptor => a thiocarboxylated small subunit of molybdopterin synthase + a [molybdopterin synthase sulfurtransferase]-L-cysteine + AMP + an oxidized electron acceptor + H+ (EC 2.8.1.11; RXN-12473)
   enzyme: molybdopterin synthase sulfurtransferase, encoded by ynjE (b1757); evidence: experimental, PMID 21856748
   follows step 3
6. cyclic pyranopterin phosphate + 2 thiocarboxylated small subunit of molybdopterin synthase + H2O => molybdopterin + 2 small subunit of molybdopterin synthase + 4 H+ (EC 2.8.1.12; RXN-8342)
   enzyme: molybdopterin synthase, encoded by moaE (b0785) + moaD (b0784); evidence: experimental, PMID 11459846
   follows step 2, 1

Genes (6): moaA, moaC, moeB, ynjE, moaE, moaD

Identifier: PWY-6823
Pathway class: Molybdenum Cofactor Biosynthesis
Linked pathways: molybdopterin -> molybdenum cofactor biosynthesis; MoO2-molybdopterin cofactor -> guanylyl molybdenum cofactor biosynthesis -> cytidylyl molybdenum cofactor biosynthesis; GTP -> superpathway of purine nucleotides de novo biosynthesis II
Evidence: experimental

Summary:
General Background

The transition element molybdenum (Mo) has been long known as an essential micronutrient across the kingdoms of plants, animals, fungi and bacteria. However, molybdate itself is catalytically inactive and, with the exception of bacterial nitrogenase, needs to be activated through complexation by a special cofactor. There are several molybdenum cofactors, including molybdopterin (MPT), guanylyl molybdenum cofactor (MGD), cytidylyl molybdenum cofactor, or others [PMID 1587808].

The chemical nature and biosynthesis of molybdenum cofactors have been investigated in detail in bacteria [PMID 7836363, 8514783, 8514782, 1587808, 14761975] and plants [PMID 16669776, 16784786, 12147719, 16234918, 9421926]. All of the different cofactors are synthesized from molybdopterin (MPT). The variability of the molybdenum cofactors found in bacteria is achieved by the attachment of GMP, AMP, IMP, or CMP to the phosphate group of MPT.

The MPT structure is conserved in all organisms and it has been demonstrated that its biosynthesis is preserved in bacteria and eukaryotes alike. It is produced from GTP via cyclic pyranopterin phosphate (precursor Z) in three steps catalyzed by EC 4.1.99.22, EC 4.6.1.17, and EC 2.8.1.12 [PMID 7890743, 23627491].

About This Pathway

The small subunit of MPT synthase (MoaD) contains a double glycine motif at the C terminus. The free carboxylate group of the terminal glycine is activated by the accessory protein MoeB to a carboxy-adenylate form, which is then sulfurylated by the action of two sulfurtransferases, one of which is a rhodanese, resulting in a thiocarboxylate. Each small subunit in the complex donates the sulfur atom of the thiocarboxylate to cyclic pyranopterin phosphate, resulting in formation of molybdopterin [PMID 11459846].

The insertion of Mo into molybdopterin, forming the biologically active prosthetic group, is catalyzed by the MoeA protein, while the MogA protein enhances this process in an ATP-dependent manner [PMID 17198377].

Reviews: [PMID 23201473, 29072833, 32239579]
